Ortholog: Mimiviridae glucosamine 6-phosphate N-acetyltransferase
KEGG ortholog K26721

## Functional classification
KEGG Orthology (KO) > Not Included in Pathway or Brite > Unclassified: genetic information processing > Viral proteins
